Pentose phosphate pathway in Dinoroseobacter shibae (strain DSM 16493 / NCIMB 14021 / DFL 12)

Class: Carbohydrate degradation

Sub-pathway: D-ribose 5-phosphate from D-ribulose 5-phosphate (non-oxidative stage)
Step 1 of 1: Ribose-5-phosphate isomerase A, gene rpiA (Dshi_2738), UniProt A8LIN0, EC 5.3.1.6
  aldehydo-D-ribose 5-phosphate = D-ribulose 5-phosphate [RHEA:14657]
  Function: Catalyzes the reversible conversion of ribose-5-phosphate to ribulose 5-phosphate.
  Evidence for the pathway: by sequence model

Sub-pathway: D-glyceraldehyde 3-phosphate and beta-D-fructose 6-phosphate from D-ribose 5-phosphate and D-xylulose 5-phosphate (non-oxidative stage)
Step 2 of 3: Transaldolase, gene tal (Dshi_1927), UniProt A8LNY7, EC 2.2.1.2
  D-sedoheptulose 7-phosphate + D-glyceraldehyde 3-phosphate = D-erythrose 4-phosphate + beta-D-fructose 6-phosphate [RHEA:17053]
  Location: Cytoplasm
  Function: Transaldolase involved in the non-oxidative phase in the pentose phosphate pathway. Catalyzes the reversible conversion of sedoheptulose-7-phosphate and D-glyceraldehyde 3-phosphate into erythrose-4-phosphate and beta-D-fructose 6-phosphate. Transaldolase is important for the balance of metabolites in the pentose-phosphate pathway.
  Evidence for the pathway: by sequence model
